Pathway figure: Schemes of the Ethylene Biosynthetic, Signaling, and Response Pathways.Key elements of the pathways are displayed in a linear manner and are connected by arrows
Paper: A Link between Ethylene and Auxin Uncovered by the Characterization of Two Root-Specific Ethylene-Insensitive Mutants in Arabidopsis. Anna N. Stepanova, et al. Plant Cell. 2005 Aug;17(8):2230-2242. PMC1182485, F8
Candidate Homo sapiens genes, from OCR of the figure and alias matching: EBF2, EBF1, ASB1

Caption: Schemes of the Ethylene Biosynthetic, Signaling, and Response Pathways.Key elements of the pathways are displayed in a linear manner and are connected by arrows. A previously established link between auxin and ethylene biosynthesis is indicated. The new branch in the ethylene response pathway that connects ethylene with auxin biosynthesis is highlighted by a gray box. SAM, S-adenosyl-Met.
